dimerization, AHR/ARNT leads to reduced dimerization, ARNT/HIF1-alpha
Key event relationship 973, AOP-Wiki
Upstream event: dimerization, AHR/ARNT
Downstream event: reduced dimerization, ARNT/HIF1-alpha

Taxa (evidence): chicken (high), mouse (high), Atlantic killifish (high), zebrafish (high), Fundulus heteroclitus (high), human (high)
Life stages: Embryo (high), During development and at adulthood (high)
Sex: Unspecific (high)

Part of:
- Aryl hydrocarbon receptor activation leading to early life stage mortality, via reduced VEGF (AOP 150)
- AhR activation leading to preeclampsia (AOP 151)

Description:
The aryl hydrocarbon receptor nuclear translocator (ARNT) is common dimerization partner for both the aryl hydrocarbon receptor (AHR) and hypoxia inducible factor alpha (HIF-1α). There is considerable cross talk between the two nuclear receptors, leading to the hypothesis that AHR activation leads to sustained AHR/ARNT dimerization and reduced HIF-1α/ARNT dimerization, assuming ARNT is not available in excess (Chan et al. 1999; Vorrink et al 2014b).

Biological plausibility:
The ARNT serves as a dimerization partner for multiple transcription factors including the xenobiotic sensing AHR and HIF1α; therefore, it is plausible that sequestration of ARNT by one receptor would reduce the responsiveness of the other, assuming that ARNT is available in limited quantity (Vorrink et al. 2014b). Gel-shift and coimmunoprecipitation experiments have shown that the AHR and HIF1α compete for ARNT in vitro, with approximately equal dimerization efficiencies (Schmidt and Bradfield 1996).

Empirical evidence:
Include consideration of temporal concordance here
- Activation of either AHR (by 2,3,7,8-tetrachlorodibenzo-p-dioxin) or HIF1 (by hypoxia) inhibits the activity of the other, in Hep3B cells (Chan et al. 1999)
- TCDD and hypoxia together reduced the stabilization of HIF1α and HRE-mediated promoter activity when compared to hypoxia alone, in MCF-7 and HepG2 cells (Seifert et al. 2008).
- Hypoxia increased EF5 binding (hypoxic tissue marker) in chicken embryos, whereas it was decreased by TCDD relative to controls (D10 of incubation) (Ivnitski-Steele et al. 2004)
- TCDD reduces the expression of cardiac HIF1α mRNA in chicken embryos (Ivnitski-Steele et al. 2004)
- ARNT overexpression rescued human HepG2 and HaCaT cells from inhibitory effect of hypoxia on XRE-luciferase reporter activity. This indicates that the mechanism of interference between the AHR and HIF1α pathways at least partially dependent on ARNT availability (Vorrink et al. 2014)
- Ischemia-induced upregulation of the expression of HIF1α and ARNT and DNA binding activity of the HIF1α-ARNT complex were enhanced in AHR-null mice (Ichihara et al. 2007).
- Vorrink et al (2014b) provides a thorough summary of supporting evidence as well as contradictions and uncertainties in the literature.

Uncertainties and inconsistencies:
Although crosstalk between AHR and HIF1α clearly exists, the nature of the relationship is still not clearly defined (Vorrink et al 2014). It has been suggested that HIF1α and AHR do not competitively regulate each other for hetero-dimerization with ARNT, as ARNT is constitutively and abundantly expressed in cells and does not deplete due to hypoxia or AHR activation (Chan et al. 1999; Pollenz et al. 1999). Nie et al. (2001) hypothesized that the degree of interaction among ARNT-dependent pathways depends on the abundance of ARNT in the cells. They observed crosstalk in Hepa 1 cells but not H4IIE cells, and attributed this to the ratio of AhR to ARNT of 0.3 (i.e. excess ARNT), compared to a ratio of 10 in Hepa 1 cells (Holmes and Pollenz, 1997)
Some studies have shown that the effect of hypoxia on AHR mediated pathways is stronger than effects of a AHR-mediated xenobiotic response on the HIF1α pathway (Gassmann et al. 1997; Gradin et al. 1996; Nie et al. 2001; Prasch et al. 2004); this has been attributed to the stronger binding affinity of HIF1α to ARNT relative to AHR (Gradin et al. 1996).

Quantitative understanding:
The quantitative nature of this relationship is not well understood.

Taxonomic applicability:
The cross-talk between AHR and HIF1α has been demonstrated in chicken embryos (Ivnitski-Steele et al. 2004) mice (Ichihara et al. 2007) Atlantic killifish and zebrafish (McElroy et al. 2012), Mummichog (Kraemer et al. 2004) and a number of human cell lines (Chan et al. 1999; Seifert et al. 2008; Vorrink et al. 2014a, Vorrink et al. 2014b).

References:
1. Chan, W. K., Yao, G., Gu, Y. Z., and Bradfield, C. A. (1999). Cross-talk between the aryl hydrocarbon receptor and hypoxia inducible factor signaling pathways. Demonstration of competition and compensation. J Biol. Chem. 274(17), 12115-12123.
2. Ichihara, S., Yamada, Y., Ichihara, G., Nakajima, T., Li, P., Kondo, T., Gonzalez, F. J., and Murohara, T. (2007). A role for the aryl hydrocarbon receptor in regulation of ischemia-induced angiogenesis. Arterioscler. Thromb. Vasc. Biol. 27(6), 1297-1304.
3. Ivnitski-Steele, I. D., Sanchez, A., and Walker, M. K. (2004). 2,3,7,8-tetrachlorodibenzo-p-dioxin reduces myocardial hypoxia and vascular endothelial growth factor expression during chick embryo development. Birth Defects Res. A Clin. Mol. Teratol. 70(2), 51-58.
4. Nie, M., Blankenship, A. L., and Giesy, J. P. (2001). Interactions between aryl hydrocarbon receptor (AhR) and hypoxia signaling pathways. Environ. Toxicol. Pharmacol. 10(1-2), 17-27.
5. Pollenz, R. S., Davarinos, N. A., and Shearer, T. P. (1999). Analysis of aryl hydrocarbon receptor-mediated signaling during physiological hypoxia reveals lack of competition for the aryl hydrocarbon nuclear translocator transcription factor. Mol. Pharmacol. 56(6), 1127-1137.
6. Schmidt, J. V., and Bradfield, C. A. (1996). Ah receptor signaling pathways. Annu. Rev. Cell Dev. Biol. 12, 55-89.
7. Seifert, A., Katschinski, D. M., Tonack, S., Fischer, B., and Navarrete, S. A. (2008). Significance of prolyl hydroxylase 2 in the interference of aryl hydrocarbon receptor and hypoxia-inducible factor-1 alpha signaling. Chem Res. Toxicol. 21(2), 341-348.
8. Vorrink, S. U., Severson, P. L., Kulak, M. V., Futscher, B. W., and Domann, F. E. (2014a). Hypoxia perturbs aryl hydrocarbon receptor signaling and CYP1A1 expression induced by PCB 126 in human skin and liver-derived cell lines. Toxicol. Appl. Pharmacol. 274(3), 408-416.
9. McElroy, A., Clark, C., Duffy, T., Cheng, B., Gondek, J., Fast, M., Cooper, K., and White, L. (2012). Interactions between hypoxia and sewage-derived contaminants on gene expression in fish embryos. Aquat. Toxicol. 108, 60-69.
10. L.D. Kraemer and P.M. Schulte, (2004) Prior PCB exposure suppresses hypoxia-induced up-regulation of glycolytic enzymes in Fundulus heteroclitus, Comp. Biochem. Physiol. C Toxicol. Pharmacol. 139: 23–29.
11. Vorrink, S.A. and Domann, F.E. (2014b) Regulatory crosstalk and interference between the xenobiotic and hypoxia sensing pathways at the AhR-ARNT-HIF1a signaling node. Chemico-Biological Interactions 218: 82–88